Ortholog: prominin 1
KEGG ortholog K06532
Symbol: PROM1, CD133

[Pathways]
Transcriptional misregulation in cancer (map05202)

[Diseases]
Cone-rod dystrophy and cone dystrophy (H00481)
Retinitis pigmentosa (H00527)
Stargardt disease (H00819)
Macular dystrophy (H01770)

[Functional classification]
KEGG Orthology (KO) > Brite Hierarchies > Protein families: signaling and cellular processes > Exosome
KEGG Orthology (KO) > Brite Hierarchies > Protein families: signaling and cellular processes > CD molecules
Exosome > Exosomal proteins > Exosomal proteins of colorectal cancer cells
CD molecules > Proteins

[Genes in model organisms]
Homo sapiens (human): PROM1
Mus musculus (house mouse): Prom1
Drosophila melanogaster (fruit fly): CG45067, promL
Caenorhabditis elegans (nematode): prmn-1
Rattus norvegicus (rat): Prom1
Danio rerio (zebrafish): prom1a, prom1b

[References]
Miraglia S et al. A novel five-transmembrane hematopoietic stem cell antigen: isolation, characterization, and molecular cloning. Blood 90:5013-21 (1997) PMID:9389721
Corbeil D et al. Prominin: a story of cholesterol, plasma membrane protrusions and human pathology. Traffic 2:82-91 (2001) doi:10.1034/j.1600-0854.2001.020202.x
Michaelides M et al. The PROM1 mutation p.R373C causes an autosomal dominant bull's eye maculopathy associated with rod, rod-cone, and macular dystrophy. Invest Ophthalmol Vis Sci 51:4771-80 (2010) doi:10.1167/iovs.09-4561
